Drug: Carbaldrate (INN)
KEGG drug D07610
Also called: Basaljel (TN)

Properties:
  Formula: CH2AlNaO5. xH2O

Efficacy:
  Antacid

Class:
  Gastrointestinal agent
  DG01975  Agents for peptic ulcer
  DG01954  Antacid

Classification:
  Drug groups > Gastrointestinal agent > DG01975  Agents for peptic ulcer > DG01954  Antacid

Cross-references:
  CAS: 41342-54-5
  PubChem: 51091920
